Curated chemical-gene interactions, Comparative Toxicogenomics Database
Organism: Homo sapiens

The compound results in increased expression of mRNA:
- CYP1A1, GSR, HSPA9, UNG (PMID 18958680)
- KLK3 (PMID 21111724)

The compound results in decreased expression of mRNA:
- BAX, EPHX2, GPX1, RAD23A (PMID 18958680)

The compound results in decreased activity of protein:
- CDK2, GSK3B, LCK, SGK1 (PMID 12534346)

The compound affects the expression of protein:
- ACTB (PMID 18958680)

The compound analog results in increased activity of protein:
- AR (PMID 21111724)

The compound results in increased activity of protein:
- AR (PMID 21111724)

The compound analog results in increased expression of mRNA:
- KLK3 (PMID 21111724)

Interactions in context:
- the compound binds to and results in increased activity of AHR protein (PMID 15001395)
- [the compound co-treated with Tetradecanoylphorbol Acetate] results in increased expression of BCL2L1 mRNA (PMID 18958680)
- [the compound co-treated with Tetradecanoylphorbol Acetate] results in increased expression of CASP8 mRNA (PMID 18958680)
- [the compound co-treated with Tetradecanoylphorbol Acetate] results in decreased expression of CAT mRNA (PMID 18958680)
- [the compound co-treated with Tetradecanoylphorbol Acetate] results in decreased expression of CCL4 mRNA (PMID 18958680)
- [the compound co-treated with Tetradecanoylphorbol Acetate] results in increased expression of CDKN1A mRNA (PMID 18958680)
- [the compound co-treated with Tetradecanoylphorbol Acetate co-treated with Lipopolysaccharides] results in increased expression of CYP1A1 mRNA (PMID 18958680)
- [the compound co-treated with Tetradecanoylphorbol Acetate] results in increased expression of CYP1A1 mRNA (PMID 18958680)
- [the compound co-treated with Tetradecanoylphorbol Acetate] results in increased expression of CYP1A1 protein (PMID 18958680)
- [the compound co-treated with Tetradecanoylphorbol Acetate] results in decreased expression of HMOX1 mRNA (PMID 18958680)
- [the compound co-treated with Tetradecanoylphorbol Acetate co-treated with Lipopolysaccharides] results in decreased expression of HSPA2 mRNA (PMID 18958680)
- [the compound co-treated with Tetradecanoylphorbol Acetate] results in decreased expression of HSPA2 mRNA (PMID 18958680)
- [the compound co-treated with Tetradecanoylphorbol Acetate] results in decreased expression of HSPA6 mRNA (PMID 18958680)
- [the compound co-treated with Tetradecanoylphorbol Acetate] results in decreased expression of HSPA9 mRNA (PMID 18958680)
- [the compound co-treated with Tetradecanoylphorbol Acetate] results in decreased expression of MT2A mRNA (PMID 18958680)
- [the compound co-treated with Tetradecanoylphorbol Acetate co-treated with Lipopolysaccharides] results in decreased expression of NFKBIA mRNA (PMID 18958680)
- [the compound co-treated with Tetradecanoylphorbol Acetate] results in increased expression of PTGS2 mRNA (PMID 18958680)
- [the compound co-treated with Tetradecanoylphorbol Acetate] results in increased expression of PTGS2 protein (PMID 18958680)
- [the compound co-treated with Tetradecanoylphorbol Acetate] results in increased expression of SERPINE1 mRNA (PMID 18958680)
- [the compound co-treated with Tetradecanoylphorbol Acetate] results in decreased expression of SOD2 mRNA (PMID 18958680)

Compound: indirubin-3'-monoxime (MeSH C474021)
